# TEPP
KEGG compound C19017
Also called: Tetraethyl pyrophosphate

## Properties
- Formula: C8H20O7P2
- Exact mass: 290.0684
- Mol weight: 290.19

## Classification
- Pesticides > Obsolete pesticides > Insecticides > Organophosphorus insecticides

## Cross-references
- CAS: 107-49-3
- PubChem: 124489689
